# cyclomaltodextrin dextrin-hydrolase (decyclizing)
KEGG reaction R03122

[Equation]
Cyclomaltodextrin + H2O <=> Maltodextrin

[Compounds]
- H2O (C00001, H2O)
- Cyclomaltodextrin (C00973, (C6H10O5)n)
- Maltodextrin (C01935, H2O(C6H10O5)n)

[Pathways]
- Starch and sucrose metabolism (map00500)
- Metabolic pathways (map01100)

[Enzymes]
- cyclomaltodextrinase (EC 3.2.1.54)

[Orthologs]
- cyclomaltodextrinase / maltogenic alpha-amylase / neopullulanase (cd, ma, K01208)

[Comment]
- Same as: R06160

[Cross-references]
- RHEA: 23983
